Organism: Mus musculus
Source: PhosphoSitePlus kinase-substrate dataset
Notation: residue and position, then seven residues on each side, with modifiable residues in lower case

Substrates (2):
- Crtc3 (CREB regulated transcription coactivator 3): S162 SALNRTNsDSALHTS in TORC_M (in vitro, human kinase); S370 SLRLFsLsNPsLSTT (in vitro, human kinase); S62 LtQyHGGsLPNVSQL in TORC_N (in vitro, human kinase); S329 SGLQSsRsNPsIQAT (in vitro, human kinase)
- Hdac4 (histone deacetylase 4): S245 FPLRKTAsEPNLKLR (in vivo, human kinase)

Kinase: Sik3 (SIK family kinase 3)
